Reaction: NAD+ + H2O + 4-Hydroxyphenylacetaldehyde <-> NADH + H+ + 4-Hydroxyphenylacetate (SABIO-RK)